# TauR regulon

Organism: Rhodococcus sp. RHA1
Source: RegPrecise 3
Regulator type: Transcription factor
Size: 9 genes in 5 operons
Method: comparative genomics reconstruction; positions are relative to the first gene's start codon

Regulated operons:
Operon ald-tauR
  Site: CTGGTCCCCG-(14)-CTGGTCCTTC at -129 (score 8.9)
  ald (RHA1_ro03547): Alanine dehydrogenase (EC 1.4.1.1)
  tauR (RHA1_ro03548): Taurine utilization regulator, GntR family
Operon thiG
  Site: CTGGACCTAT-(14)-GTGGTTCTGA at -95 (score 8)
  thiG (RHA1_ro03594): Thiazole biosynthesis protein ThiG
Operon tpa-pta-tauE
  Site: CTGGACCCAT-(14)-CTGGCCCTGA at -96 (score 9.2)
  tpa (RHA1_ro03546): Taurine--pyruvate aminotransferase (EC 2.6.1.77)
  pta (RHA1_ro03545): Phosphate acetyltransferase (EC 2.3.1.8)
  tauE (RHA1_ro03544): Sulfite exporter
Operon gabP
  Site: CTGGTCCTCA-(14)-CTGGCACTGT at -207 (score 8.8)
  gabP (RHA1_ro03589): Gamma-aminobutyrate permease
Operon gabP-pdxS2
  Site: CTGGACCCAT-(14)-CTGGCTCTGG at -63 (score 9.2)
  gabP (RHA1_ro03588): Gamma-aminobutyrate permease
  pdxS2 (RHA1_ro03587): Pyridoxine biosynthesis glutamine amidotransferase, synthase subunit (EC 2.4.2.-)

Biological process: Taurine utilization
Effector: Taurine
Regulator family: GntR/MocR
Regulator locus tag: RHA1_ro03548
Regulog: TauR - Nocardiaceae
